SynGO synapse annotation of Dgkz
GO-CAM causal activity model. Organism: Rattus norvegicus.
Rationale: DGKZ was enriched in postsynaptic density fractions. DGKZ was localized in in cell bodies, dendrites, and dendritic spines. 26/01/2018 Pim - DGKZ interacts and colocalizes with PSD-95.. Experimental description: Materials and methods Fractionation of rat brain lysates Subcellular fractions of rat brains (6 weeks) were prepared as described (Huttner et al, 1983). Electron microscopy Two male Sprague-Dawley rats (280-300 g) were deeply anaesthetized with sodium pentobarbital (80 mg/kg, i.p.) and intracardially perfused with a mixture of 4% paraformaldehyde and 0.01% glutaraldehyde in phosphate buffer (PB, pH 7.4). Huttner WB, Schiebler W, Greengard P, De Camilli P (1983) Synapsin I (protein I), a nerve terminal-specific phosphoprotein. III. Its association with synaptic vesicles studied in a highly purified synaptic vesicle preparation. J Cell Biol 96: 1374-1388

Annotated activities:
1. activity of Dgkz [cell fractionation, cell-based assay, confocal microscopy, direct assay, electron microscopy, immunodetection assay, qualitative western immunoblotting: PMID 19229292]
   occurs in: postsynaptic density (part of glutamatergic synapse (part of hippocampal formation)) [PMID 19229292]

Gene products: Dgkz